Relations of Homo sapiens IFNGR2 in Comparative Toxicogenomics Database, through Pathway Commons
Pathway Commons computed the links between genes from records about chemicals. Many just mean that two genes share a chemical or a treatment in the cited papers.

IFNGR2 has its expression controlled by ESR2 [PMID 19059307].
IFNGR2 is affected by Aflatoxin B2 alpha [PMID 30157460]; Arsenic [PMID 25304211]; Arsenic Trioxide [PMID 29633893]; Copper [PMID 24690739]; FR900359 [PMID 37730182]; N(alpha)-methyl-L-tryptophan [PMID 31054353]; N,N,N',N'-tetrakis(2-pyridylmethyl)ethylenediamine [PMID 12756304]; acrolein [PMID 32699268]; all-trans-retinoic acid [PMID 33167477]; alpha-pinene [PMID 32699268]; benzene [PMID 20359517]; benzo[a]pyrene [PMID 27901495]; benzo[e]pyrene [PMID 30157460]; bisphenol A [PMID 31601247]; cadmium selenide [PMID 22342292]; cannabidiol [PMID 27932991]; carcinogenic agent [PMID 22269147]; chloropicrin [PMID 26352163]; copper(II) sulfate [PMID 19549813]; crocidolite asbestos [PMID 24160326]; dichloromethane [PMID 20359517]; disulfiram [PMID 24690739]; doxorubicin [PMID 21040762, 29803840]; ethylbenzene [PMID 20359517]; fullerene [PMID 22342292].
IFNGR2 is affected by fulvestrant [PMID 31601247]; ionomycin [PMID 15477007]; methapyrilene [PMID 30157460]; mutagen [PMID 22269147]; nickel dichloride [PMID 17312168]; o-xylene [PMID 20359517]; ozone [PMID 32699268, 35430440]; paracetamol [PMID 21420995]; phenytoin [PMID 14741686]; phorbol 13-acetate 12-myristate [PMID 15477007]; pyrrolidine dithiocarbamate [PMID 15477007]; quercetin [PMID 15309432]; raloxifene hydrochloride [PMID 19059307]; sunitinib [PMID 31533062]; tamoxifen [PMID 19059307]; titanium dioxide [PMID 22342292, 23557971]; toluene [PMID 20359517]; trichloroethene [PMID 20359517]; trichostatin A [PMID 28542535]; valproic acid [PMID 23179753, 25979313, 29154799]; volatile organic compound [PMID 32699268].